Lovastatin biosynthesis (Aspergillus terreus)
Organism: Aspergillus terreus
Type: Gene Ontology causal activity model
Gene products: lovA, lovB, lovC, lovD, lovF, lovG

Steps, upstream to downstream:
1. polyketide synthase activity, enabled by lovF [PMID 19530726]
   acetyl-CoA + malonyl-CoA => 2-methylbutyrate [PMID 19530726]
   part of: lovastatin biosynthetic process [PMID 19530726]
2. enoyl-[acyl-carrier-protein] reductase (NADH) activity, enabled by lovC [PMID 10334994]
   part of: lovastatin biosynthetic process [PMID 10334994]
   directly positively regulates (+) step 3 (lovB polyketide synthase activity) [10334994]
3. polyketide synthase activity, enabled by lovB [PMID 10334994]
   malonyl-CoA + S-adenosyl-L-methioninate => O-[S-(dihydromonacolin L carboxy)pantetheine-4'-phosphoryl]-L-serine(1-) residue [PMID 10334994]
   part of: lovastatin biosynthetic process [PMID 10334994]
4. thiolester hydrolase activity, enabled by lovG [PMID 23653178]
   O-[S-(dihydromonacolin L carboxy)pantetheine-4'-phosphoryl]-L-serine(1-) residue => dihydromonacolin L carboxylate [PMID 23653178]
   part of: lovastatin biosynthetic process [PMID 23653178]
5. monooxygenase activity, enabled by lovA [PMID 21495633]
   dihydromonacolin L carboxylate => monacolin J carboxylate [PMID 21495633]
   part of: lovastatin biosynthetic process [PMID 21495633]
6. acyltransferase activity, enabled by lovD [PMID 19875080]
   monacolin J carboxylate + 2-methylbutyrate => lovastatin [PMID 19875080]
   part of: lovastatin biosynthetic process [PMID 19875080]